One subsystem of iETEC_1333, a genome-scale metabolic model of Escherichia coli ETEC H10407: 1 reaction and 1 gene.

1. Deoxyadenylate kinase, EC 2.7.4.11, 2.7.4.13, 2.7.4.3
   ATP + DAMP <=> ADP + DADP  (cytosol)
   Genes: ETEC_0526

Subsystem: purine metabolism